Reaction: lactose (MNXM1104432) + H2O (WATER) = beta-D-galactose (MNXM112) + D-glucose (MNXM1364061)
Mass and charge balanced.
Compounds:
- lactose (MNXM1104432; chebi:17716), C12H22O11, charge 0, SMILES OC[C@H]1O[C@@H](O[C@H]2[C@H](O)[C@@H](O)C(O)O[C@@H]2CO)[C@H](O)[C@@H](O)[C@H]1O
- H2O (WATER; mnx:WATER), H2O, charge 0, SMILES [H]O[H]
- beta-D-galactose (MNXM112; chebi:27667), C6H12O6, charge 0, SMILES OC[C@H]1O[C@@H](O)[C@H](O)[C@@H](O)[C@H]1O
- D-glucose (MNXM1364061; chebi:4167), C6H12O6, charge 0, SMILES OC[C@H]1OC(O)[C@H](O)[C@@H](O)[C@@H]1O

The same reaction in each source database:
- KEGG: Lactose + H2O <=> D-Glucose + beta-D-Galactose
- MetaCyc: lactose + H2O => beta-D-galactopyranose + D-glucopyranose
- Rhea: lactose + H2O = beta-D-galactose + D-glucose

Names: lactose galactohydrolase; lactase; beta-galactosidase
EC numbers: 3.2.1.108 (lactase); 3.2.1.23 (beta-galactosidase)
Source identifiers: KEGG R01100, KEGG R06114, MetaCyc BETAGALACTOSID-RXN, Rhea 10076
MetaNetX MNXR189267
